A drug

## Properties
* Formula: C12H10N2O8S. 2Sr
* Exact mass: 517.8270
* Mol weight: 517.52

## Efficacy
* Osteoporosis agent

Name of this drug: Strontium ranelate
KEGG drug D08468
Also called: Ranelic acid strontium salt; Protelos (TN)

## Classification
* Anatomical Therapeutic Chemical (ATC) classification > M MUSCULO-SKELETAL SYSTEM > M05 DRUGS FOR TREATMENT OF BONE DISEASES > M05B DRUGS AFFECTING BONE STRUCTURE AND MINERALIZATION > M05BX Other drugs affecting bone structure and mineralization > M05BX03 Strontium ranelate
* New drug approvals in Europe [br08329.html] > European public assessment reports (EPAR) authorised medicine

## Comment
* ATC code: M05BX03

## Cross-references
* CAS: 135459-87-9
* PubChem: 96025154
* LigandBox: D08468
